Pathway figure: TMAO inducing cell ferroptosis
Paper: Decoding TMAO in the Gut-Organ Axis: From Biomarkers and Cell Death Mechanisms to Therapeutic Horizons. Jie Liu, et al. Drug Des Devel Ther. 2025;19(NA). PMC12049683, F6
Text mining of the figure suggests these Homo sapiens genes: TF, STEAP3, SLC3A2, SLC7A11, NCOA4, FTL, GPX4

Caption: Mechanisms of TMAO inducing cell ferroptosis. TMAO promotes ferroptosis through two major pathways: Modulation of the GSH/GPX4 axis–TMAO inhibits system Xc−, leading to reduced GSH synthesis and impaired GPX4 activity. Dysregulation of iron metabolism–TMAO alters the expression of key iron-related proteins (eg, TRF-1, FPN-1, and FTH-1) and suppresses the NRF2 signaling pathway, exacerbating iron accumulation and lipid peroxidation. Created in BioRender. Ge, P. (2025) https://BioRender.com/upipqo4
